Compound: omega-Cycloheptylundecanoic acid
KEGG compound C12103

Properties
- Formula: C18H34O2
- Exact mass: 282.2559
- Mol weight: 282.46

Classification
- Lipids > FA  Fatty acyls > FA01 Fatty Acids and Conjugates > FA0114 Carbocyclic fatty acids

Cross-references
- PubChem: 14250
- LIPIDMAPS: LMFA01140008
- KNApSAcK: C00000345
- NIKKAJI: J764.122B
